Reaction: D-alanine (MNXM1105731) + D-methionine (MNXM1275) + ATP (MNXM3) = D-Alanyl-D-methionine (MNXM164707) + ADP (MNXM40333) + phosphate (MNXM9)
Not balanced or not checked.
Compounds:
- D-alanine (MNXM1105731; chebi:57416), C3H7NO2, charge 0, SMILES C[C@@H]([NH3+])C(=O)[O-]
- D-methionine (MNXM1275; chebi:57932), C5H11NO2S, charge 0, SMILES CSCC[C@@H]([NH3+])C(=O)[O-]
- ATP (MNXM3; chebi:30616), C10H12N5O13P3, charge -4, SMILES NC1=NC=NC2=C1N=CN2[C@@H]1O[C@H](COP(=O)([O-])OP(=O)([O-])OP(=O)([O-])[O-])[C@@H](O)[C@H]1O
- D-Alanyl-D-methionine (MNXM164707; sabiorkM:23447)
- ADP (MNXM40333; chebi:456216), C10H12N5O10P2, charge -3, SMILES NC1=NC=NC2=C1N=CN2[C@@H]1O[C@H](COP(=O)([O-])OP(=O)([O-])[O-])[C@@H](O)[C@H]1O
- phosphate (MNXM9; chebi:43474), HO4P, charge -2, SMILES [H]OP(=O)([O-])[O-]

The same reaction in each source database:
- SABIO-RK: ATP + D-Alanine + D-Methionine = ADP + Phosphate + D-Alanyl-D-methionine

Names: D-alanine--D-alanine ligase
EC numbers: 6.3.2.4 (D-alanine--D-alanine ligase)
Source identifiers: SABIO-RK 9605
MetaNetX MNXR133838
